TARDBP (Homo sapiens): relations recorded in Comparative Toxicogenomics Database
Pathway Commons computed the links between genes from records about chemicals. Many just mean that two genes share a chemical or a treatment in the cited papers.

TARDBP controls consumption of diquat [PMID 29419416]; paraquat [PMID 29419416].
TARDBP controls expression of TNF [PMID 25202836].
TARDBP has its expression controlled by FGF2 [PMID 37664457]; NOG [PMID 27188386]; VCP.
TARDBP has its state changed by ABCB1 [PMID 21311904, 23891805]; AQP7 [PMID 11972053, 29109149]; AQP9 [PMID 11972053, 19341753, 29109149]; AS3MT [PMID 28537708, 29109149]; CTSL [PMID 23968587, 29109149]; CXCL8 [PMID 28238931, 28476168]; GSTO1 [PMID 16930657, 29109149]; HSPA1A [PMID 28476168, 31730894]; MAOA [PMID 26686552, 28476168]; MAOB [PMID 26686552, 28476168]; OGA; PARK7 [PMID 30372676]; PNP [PMID 12928150, 19248796, 29109149]; SLCO1B1 [PMID 16479312, 29109149].
TARDBP is affected by 17beta-hydroxy-17-methylestra-4,9,11-trien-3-one [PMID 17152098]; 2,2',4,4'-Tetrabromodiphenyl ether [PMID 31675489]; 2,3,7,8-tetrachlorodibenzodioxine [PMID 28476168]; 2,4,6-tribromophenol [PMID 31675489]; 2,4-dibromophenyl 2,4,6-tribromophenyl ether [PMID 31675489]; 3',5'-cyclic UMP; 3,3',5,5'-tetrabromobisphenol A [PMID 31675489]; 5-aza-2'-deoxycytidine [PMID 23300844]; Bisphenol B [PMID 34186270]; D-glucitol [PMID 31780563]; Delta(9)-tetrahydrocannabinol [PMID 29691375]; N-acetyl-L-cysteine [PMID 29109149]; N-benzyloxycarbonyl-L-leucyl-L-leucyl-L-leucinal [PMID 31780563]; PF-670462 [PMID 29109149]; Proscillaridin [PMID 23891805]; Tin [PMID 30371865]; Triptolide [PMID 23891805]; acrolein [PMID 32699268]; alpha-pinene [PMID 32699268]; anthra[1,9-cd]pyrazol-6(2H)-one [PMID 22879928]; antimony(0) [PMID 17547211]; aristolochic acid A [PMID 33212167]; arsenite(3-) [PMID 29109149]; benzo[a]pyrene [PMID 28476168]; benzo[a]pyrene diol epoxide I [PMID 26238291].
TARDBP is affected by bisphenol F [PMID 34186270]; bufalin [PMID 23091618]; butanal [PMID 26079696]; caffeine [PMID 35688186]; carbonyl cyanide p-trifluoromethoxyphenylhydrazone [PMID 29109149]; chloroquine [PMID 25884947]; cisplatin [PMID 23300844]; copper(II) chloride [PMID 22879928]; cycloheximide [PMID 24477737]; cyclosporin A [PMID 21163907, 25562108]; decabromodiphenyl ether [PMID 31675489]; digoxin [PMID 23891805]; dipotassium bis[mu-tartrato(4-)]diantimonate(2-) trihydrate [PMID 17547211]; disodium selenite [PMID 18175754]; dorsomorphin [PMID 27188386]; doxycycline [PMID 24019256]; entinostat [PMID 26272509]; enzyme inhibitor [PMID 23301498]; epoxomicin [PMID 24477737]; geraniol [PMID 27683099]; hexachlorophene [PMID 25987361]; hydroquinone [PMID 20021034]; hydroquinone O-beta-D-glucopyranoside [PMID 17103032]; ivermectin [PMID 32959892]; lanatoside C [PMID 23891805].
TARDBP is affected by lead(0) [PMID 30371865]; leflunomide [PMID 28988120]; lipopolysaccharide [PMID 25202836]; methylmercury chloride [PMID 23103053, 28001369, 30371865]; nickel dichloride [PMID 17312168]; ochratoxin A [PMID 19287073]; ozone [PMID 32699268]; paraquat [PMID 22879928, 30372676]; pentanal [PMID 26079696]; phenol [PMID 17547211]; phenylmercury acetate [PMID 26272509]; progesterone [PMID 18037150]; pyocyanine [PMID 28476168]; ribonucleotide; silicon dioxide [PMID 25895662]; sodium arsenite [PMID 19765185, 22879928, 24019256, 31780563, 32882370]; temozolomide [PMID 31758290]; trichostatin A [PMID 27188386]; valproic acid [PMID 23179753, 24383497]; volatile organic compound [PMID 32699268].
TARDBP is in a complex with AHR; EIF5A; PPP1R15A; TIAL1; TNF.